Occurrence, renal proximal tubular necrosis leads to Increased, blood potassium concentration
Key event relationship 1134, AOP-Wiki
Upstream event: Occurrence, renal proximal tubular necrosis
Downstream event: Increased, blood potassium concentration

Part of:
- Organic anion transporter (OAT1) inhibition leading to renal failure and mortality (AOP 138)
- Cyclooxygenase 1 (COX1) inhibition leading to renal failure and mortality (AOP 177)
- unknown MIE leading to renal failure and mortality (AOP 186)